MNXR182533: 3-oxo-petroslinoyl-[acyl-carrier protein] reductase

Reaction: a (6Z)-3-oxooctadec-6-enoyl-[acp] (MNXM10101) + NADP(+) (MNXM5) = a (3R,6Z)-3-hydroxyoctadec-6-enoyl-[acp] (MNXM12848) + NADPH (MNXM738702)
Not balanced or not checked.
Compounds:
- a (6Z)-3-oxooctadec-6-enoyl-[acp] (MNXM10101; metacycM:3-oxo-petroselinoyl-ACPs), C32H55N3O10PS*2, charge -1, SMILES [*]N[C@@H](COP(=O)([O-])OCC(C)(C)[C@@H](O)C(=O)NCCC(=O)NCCSC(=O)CC(=O)CC/C=C\CCCCCCCCCCC)C([*])=O
- NADP(+) (MNXM5; chebi:58349), C21H25N7O17P3, charge -3, SMILES NC(=O)C1=CC=C[N+]([C@@H]2O[C@H](COP(=O)([O-])OP(=O)([O-])OC[C@H]3O[C@@H](N4C=NC5=C4N=CN=C5N)[C@H](OP(=O)([O-])[O-])[C@@H]3O)[C@@H](O)[C@H]2O)=C1
- a (3R,6Z)-3-hydroxyoctadec-6-enoyl-[acp] (MNXM12848; metacycM:R-3-hydroxypetroselinoyl-ACPs), C32H57N3O10PS*2, charge -1, SMILES [*]N[C@@H](COP(=O)([O-])OCC(C)(C)[C@@H](O)C(=O)NCCC(=O)NCCSC(=O)C[C@H](O)CC/C=C\CCCCCCCCCCC)C([*])=O
- NADPH (MNXM738702; chebi:57783), C21H26N7O17P3, charge -4, SMILES NC(=O)C1=CN([C@@H]2O[C@H](COP(=O)([O-])OP(=O)([O-])OC[C@H]3O[C@@H](N4C=NC5=C4N=CN=C5N)[C@H](OP(=O)([O-])[O-])[C@@H]3O)[C@@H](O)[C@H]2O)C=CC1
EC numbers: 1.1.1.100 (3-oxoacyl-[acyl-carrier-protein] reductase)

The same reaction in each source database:
- ModelSEED rxn38495 (3-oxo-petroslinoyl-[acyl-carrier protein] reductase; RXN-9552.d): NADP + 2 H+ + 3-oxo-petroselinoyl-ACPs = NADPH + R-3-hydroxypetroselinoyl-ACPs
- ModelSEED rxn38496 (3-oxo-petroslinoyl-[acyl-carrier protein] reductase; RXN-9552.m): NADP + 2 H+ + 3-oxo-petroselinoyl-ACPs = NADPH + R-3-hydroxypetroselinoyl-ACPs
- ModelSEED rxn38497 (3-oxo-petroslinoyl-[acyl-carrier protein] reductase; RXN-9552.n): NADP + 2 H+ + 3-oxo-petroselinoyl-ACPs = NADPH + R-3-hydroxypetroselinoyl-ACPs
